Regulon: Fur regulon
Species: Shewanella denitrificans OS217
Database: RegPrecise 3
Biological process: Iron homeostasis
Effector: Iron ion, (Fe2+)
Regulator family: FUR
Regulator locus tag: Sden_1593
Regulog: Fur - Shewanellaceae
Regulator type: Transcription factor
Regulation mode: repressor (activator)
Size: 58 genes in 22 operons
Method: comparative genomics reconstruction; positions are relative to the first gene's start codon

Regulated operons:
- Sden_1906. Site: TAATGAAAATGGTTATCGTTT at 10 (score 5.6). Genes: Sden_1906: Two component transcriptional regulator, Winged helix family.
- Sden_3064-piuB. Site: AAATAATAATGATTATCATTT at -122 (score 6.2). Genes: Sden_3064: TonB-dependent receptor; piuB (Sden_3065): Uncharacterized iron-regulated membrane protein, PiuB.
- Sden_3594. Site: AAATAAGACTGGTTTGTATTT at -123 (score 4.7). Genes: Sden_3594: Hypothetical outer membrane protein.
- bfr2-bfr1. Site: TAATGATAATGGTTATCACTA at -120 (score 5.6). Genes: bfr2 (Sden_0990): Bacterioferritin subunit 2; bfr1 (Sden_0991): Bacterioferritin subunit 1.
- Sfri_4035-Sden_0639-COG3182. Site: AAATACGAATAGTTTGCATTA at -91 (score 5.1). Genes: Sfri_4035 (Sden_0638): Conserved hypothetical signal peptide protein, possibly porin; Sden_0639: FMN-binding domain-containing protein; COG3182 (Sden_0640): PepSY-associated TM helix domain-containing protein.
- Sden_2503. Site: AACTGATAATCATTCTCATTG at -172 (score 5.5). Genes: Sden_2503: TonB-dependent heme receptor.
- Sden_3706. Site: TATTGATAACGATTATCATTT at -50 (score 6). Genes: Sden_3706: Conserved hypothetical inner membrane protein.
- tonB-exbB-exbD-hmuB-hmuC-hmuD. Site: AAATGAAAATCATTATCATTT at -66 (score 6.5). Genes: tonB (Sden_0789): TonB mediated energy transduction system, energy transducer component, TonB; exbB (Sden_0788): TonB mediated energy transduction system, inner membrane component, ExbB; exbD (Sden_0787): TonB mediated energy transduction system, inner membrane component, ExbD; hmuB (Sden_0786): ABC hemin transporter, periplasmic ligand-binding subunit, HmuB; hmuC (Sden_0785): ABC hemin transporter, inner membrane subunit, HmuC; hmuD (Sden_0784): ABC hemin transporter, ATPase subunit, HmuD.
- Sfri_2008. Site: AAATAAAAACCATTCTCATTT at -36 (score 6). Genes: Sfri_2008 (Sden_1854): Hypothetical protein.
- Sfri_0810-Sfri_0811-Sfri_0812. Site: TAATGCAAATTGTTATCATTT at -74 (score 5.8). Genes: Sfri_0810 (Sden_0721): Hypothetical protein; Sfri_0811 (Sden_0722): Imelysin peptidase family lipoprotein; Sfri_0812 (Sden_0723): Protein of unknown function DUF1111.
- feoA-feoB. Site: AATTGAAAACTATTATCGTTA at -116 (score 5.4). Genes: feoA (Sden_2415): Ferrous iron transport protein A; feoB (Sden_2414): Ferrous iron transport protein B.
- hmuA-huvX-Sden_0792. Site: AAATGATAATGATTTTCATTT at -133 (score 6.5). Genes: hmuA (Sden_0790): TonB-dependent haem/haemoglobin receptor, HmuA; huvX (Sden_0791): Putative heme iron utilization protein; Sden_0792: Pyridoxamine 5'-phosphate oxidase-related putative heme iron utilization protein.
- Sden_0620-Sden_0619-Sden_0618. Site: AATTGCAAATCACTCTCATTT at -72 (score 5.2). Genes: Sden_0620: Iron-regulated inner membrane protein; Sden_0619: Iron-regulated inner membrane protein; Sden_0618: Iron-regulated membrane protein.
- bfd. Site: CAATGATAACCGTTTTCATTT at -99 (score 5.7). Genes: bfd (Sden_3217): Bacterioferritin-associated ferredoxin.
- viuA. Site: AAATGAGAGTGATTTGCAATT at -92 (score 5.2). Genes: viuA (Sden_0621): TonB-dependent receptor.
- Sden_2355-Sden_2356-Sden_2357. Site: GAATAAAAACAGTTCTCAATT at -75 (score 5.2). Genes: Sden_2355: Conserved hypothetical protein; Sden_2356: Iron-regulated membrane protein; Sden_2357: Conserved hypothetical inner membrane protein.
- Sfri_3851. Site: AAACGCTAACAATTCTCATTA at -101 (score 5.3). Genes: Sfri_3851 (Sden_0609): TonB-dependent siderophore receptor.
- Sden_0590-Sden_0589-pvsB-Sden_0587-Sden_0586-Sden_0585-pvsE-Sden_0583-Sden_0582. Sites: AAATGATAATGAAAATCATTA at -69 (score 5.3); TAATGAAAATCATTACCAGTC at -63 (score 5). Genes: Sden_0590: Putative siderophore biosynthesis protein, related to cysteine synthase; Sden_0589: Putative siderophore biosynthesis protein, Ornithine cyclodeaminase (EC 4.3.1.12); pvsB (Sden_0588): Vibrioferrin amide bond forming protein PvsB; Sden_0587: Putative efflux transmembrane protein in siderophore biosynthesys operon; Sden_0586: Siderophore synthetase superfamily, group A / Siderophore synthetase superfamily, group C; Sden_0585: Putative siderophore biosynthesis protein, HpcH/HpaI aldolase family; pvsE (Sden_0584): Vibrioferrin biosynthesis protein, PvsE; Sden_0583: ParB-like nuclease; Sden_0582: Outer membrane receptor proteins, likely involved in siderophore uptake.
- Sden_1445. Site: CTATGATAATCATTATCATTC at -48 (score 5.2). Genes: Sden_1445: TonB-dependent receptor.
- Sden_3064-piuB. Site: AAATAATAATGATTATCATTT at -122 (score 6.2). Genes: Sden_3064: TonB-dependent siderophore receptor; piuB (Sden_3065): Iron-uptake factor PiuB.
- Sden_2159-Sden_2158-ttpc-exbB-exbD-Sden_2154-tprX-Sden_2152-Sden_2151-Sden_2150. Site: TATTGAGATTCATTATCATTT at -58 (score 5.8). Genes: Sden_2159: TonB-dependent receptor; Sden_2158: TonB mediate energy transduction system, conserved hypothetical periplasmic component; ttpc (Sden_2157): TonB mediated energy transduction system, inner membrane component, TtpC; exbB (Sden_2156): TonB mediated energy transduction system, inner membrane component, ExbB; exbD (Sden_2155): TonB mediated energy transduction system, membrane anchored component, ExbD; Sden_2154: TonB mediated energy transduction system, energy transducer component, TonB; tprX (Sden_2153): TPR repeat-containing protein; Sden_2152: Inner membrane protein with PepSY TM helix; Sden_2151: Putative exported protein; Sden_2150: putative exported protein.
- Sden_1592. Site: AAATAGGAATAATTAGCATTA at -44 (score 5.2). Genes: Sden_1592: Signalling protein with EAL domain.
